SynGO synapse annotation of Rps15a
GO-CAM causal activity model. Organism: Mus musculus.
Rationale: Suppl. Table S1 row 3499. Experimental description: "In-depth protein profiling of the postsynaptic density from mouse hippocampus using data-independent acquisition proteomics."

Annotated activities:
1. activity of Rps15a [PMID 25211037]
   occurs in: synapse (part of hippocampal formation) [PMID 25211037]

Gene products: Rps15a